Reaction: Cycloastragenol + UDP-D-xylose <=> Cycloastragenol-3-O-beta-D-xyloside + UDP
KEGG reaction R13806

## Equation
Cycloastragenol + UDP-D-xylose <=> Cycloastragenol-3-O-beta-D-xyloside + UDP

## Substrate-product pairs
Cycloastragenol / Cycloastragenol-3-O-beta-D-xyloside (RC00049)

## Pathways
Biosynthesis of various plant secondary metabolites (map00999)

## Enzymes
(EC 2.4.2.-)

## Orthologs
cycloastragenol 3-O-xylosyltransferase (UGT15, K29322)

## Comment
3-O-xylosylation

## References
Xu B et al. Total biosynthesis of the medicinal triterpenoid saponin astragalosides. Nat Plants 10:1826-1837 (2024) PMID:39433972
